MNXR200512: reaction in the MetaNetX namespace

Reaction: diphosphate (MNXM11) + lysergic acid adenylate (MNXM1560143) = H(+) (MNXM1) + ATP (MNXM3) + lysergic acid (MNXM738780)
Mass and charge balanced.
Compounds:
- diphosphate (MNXM11; chebi:33019), HO7P2, charge -3, SMILES [H]OP(=O)([O-])OP(=O)([O-])[O-]
- lysergic acid adenylate (MNXM1560143; metacycM:CPD-26613), C26H28N7O8P, charge 0, SMILES C[NH+]1C[C@H](C(=O)OP(=O)([O-])OC[C@H]2O[C@@H](N3C=NC4=C(N)N=CN=C43)[C@H](O)[C@@H]2O)C=C2C3=CC=CC4=C3C(=CN4)C[C@H]21
- H(+) (MNXM1; mnx:PROTON), H, charge 1, SMILES [H+]
- ATP (MNXM3; chebi:30616), C10H12N5O13P3, charge -4, SMILES NC1=NC=NC2=C1N=CN2[C@@H]1O[C@H](COP(=O)([O-])OP(=O)([O-])OP(=O)([O-])[O-])[C@@H](O)[C@H]1O
- lysergic acid (MNXM738780; chebi:6604), C16H16N2O2, charge 0, SMILES CN1C[C@H](C(=O)O)C=C2C3=CC=CC4=C3C(=CN4)C[C@H]21

The same reaction in each source database:
- MetaCyc RXN-24056: lysergic acid + ATP + H+ => lysergic acid adenylate + diphosphate
